RHEA:89203: benzamidoxime + 2 Fe(II)-[cytochrome b5] + 3 H(+) = benzamidine + 2 Fe(III)-[cytochrome b5] + H2O

Left side:
- benzamidoxime: CHEBI:83354; formula C7H8N2O, charge 0
- 2 x Fe(II)-[cytochrome b5]: GENERIC:10438; reactive part Fe(2+) (CHEBI:29033)
- 3 x H(+) [hydron]: CHEBI:15378; formula H, charge 1; SMILES [H+]
Right side:
- benzamidine [benzamidine(1+)]: CHEBI:187892; formula C7H9N2, charge 1
- H2O [water]: CHEBI:15377; formula H2O, charge 0; SMILES O
- 2 x Fe(III)-[cytochrome b5]: GENERIC:10439; reactive part Fe(3+) (CHEBI:29034)
Status: approved, chemically balanced.

Literature: PMID:16973608
